Enzyme class EC 1.7.2.-: Oxidoreductases > Acting on other nitrogenous compounds as donors > With a cytochrome as acceptor

Members:

- EC 1.7.2.1: nitrite reductase (NO-forming). nitric oxide + Fe(III)-[cytochrome c] + H2O = Fe(II)-[cytochrome c] + nitrite + 2 H(+)
- EC 1.7.2.2: nitrite reductase (cytochrome; ammonia-forming). 6 Fe(III)-[cytochrome c] + NH4(+) + 2 H2O = 6 Fe(II)-[cytochrome c] + nitrite + 8 H(+)
- EC 1.7.2.3: trimethylamine-N-oxide reductase. trimethylamine + 2 Fe(III)-[cytochrome c] + H2O = trimethylamine N-oxide + 2 Fe(II)-[cytochrome c] + 3 H(+)
- EC 1.7.2.4: nitrous-oxide reductase. N2 + 2 Fe(III)-[cytochrome c] + H2O = nitrous oxide + 2 Fe(II)-[cytochrome c] + 2 H(+)
- EC 1.7.2.5: nitric-oxide reductase (cytochrome c). nitrous oxide + 2 Fe(III)-[cytochrome c] + H2O = 2 nitric oxide + 2 Fe(II)-[cytochrome c] + 2 H(+)
- EC 1.7.2.6: hydroxylamine dehydrogenase. hydroxylamine + 4 Fe(III)-[cytochrome c] + H2O = 4 Fe(II)-[cytochrome c] + nitrite + 5 H(+)
- EC 1.7.2.7: hydrazine synthase. hydrazine + 3 Fe(III)-[cytochrome c] + H2O = nitric oxide + 3 Fe(II)-[cytochrome c] + NH4(+) + 2 H(+)
- EC 1.7.2.8: hydrazine dehydrogenase. hydrazine + 4 Fe(III)-[cytochrome c] = N2 + 4 Fe(II)-[cytochrome c] + 4 H(+)
- EC 1.7.2.9: hydroxylamine oxidase. hydroxylamine + 3 Fe(III)-[cytochrome c] = nitric oxide + 3 Fe(II)-[cytochrome c] + 3 H(+)
